L-valine biosynthesis in Vibrio vulnificus (strain CMCP6)

Class: Amino-acid biosynthesis

Sub-pathway: L-valine from pyruvate
Step 2 of 4: Ketol-acid reductoisomerase (NADP(+)), gene ilvC (VV1_1077), UniProt Q8DDC8, EC 1.1.1.86
  (2R)-2,3-dihydroxy-3-methylbutanoate + NADP(+) = (2S)-2-acetolactate + NADPH + H(+) [RHEA:22068]
  (2R,3R)-2,3-dihydroxy-3-methylpentanoate + NADP(+) = (S)-2-ethyl-2-hydroxy-3-oxobutanoate + NADPH + H(+) [RHEA:13493]
  Cofactors: Mg(2+)
  Function: Involved in the biosynthesis of branched-chain amino acids (BCAA). Catalyzes an alkyl-migration followed by a ketol-acid reduction of (S)-2-acetolactate (S2AL) to yield (R)-2,3-dihydroxy-isovalerate. In the isomerase reaction, S2AL is rearranged via a Mg-dependent methyl migration to produce 3-hydroxy-3-methyl-2-ketobutyrate (HMKB). In the reductase reaction, this 2-ketoacid undergoes a metal-dependent reduction by NADPH to yield (R)-2,3-dihydroxy-isovalerate.
  Evidence for the pathway: by sequence model
Step 3 of 4: Dihydroxy-acid dehydratase, gene ilvD (VV1_1029), UniProt Q8DDG1, EC 4.2.1.9
  (2R)-2,3-dihydroxy-3-methylbutanoate => 3-methyl-2-oxobutanoate + H2O [RHEA:24809]
  (2R,3R)-2,3-dihydroxy-3-methylpentanoate => (S)-3-methyl-2-oxopentanoate + H2O [RHEA:27694]
  Cofactors: [2Fe-2S] cluster, Mg(2+)
  Function: Functions in the biosynthesis of branched-chain amino acids. Catalyzes the dehydration of (2R,3R)-2,3-dihydroxy-3-methylpentanoate (2,3-dihydroxy-3-methylvalerate) into 2-oxo-3-methylpentanoate (2-oxo-3-methylvalerate) and of (2R)-2,3-dihydroxy-3-methylbutanoate (2,3-dihydroxyisovalerate) into 2-oxo-3-methylbutanoate (2-oxoisovalerate), the penultimate precursor to L-isoleucine and L-valine, respectively.
  Evidence for the pathway: by sequence model
